Regulated entity: GPR34
Type: protein
Organism: Homo sapiens
Identifier: Q9UPC5
Protein name: Probable G protein-coupled receptor 34

Curated causal relations that act on it:
lysophosphatidylserine 14:0(1-) (chemical) up-regulates the activity of GPR34 by chemical activation.
  Evidence (PMID 31160049; Homo sapiens; Ligand-GPCR dataset): Here we systematically quantified ligand-induced interactions between 148 GPCRs and all 11 unique G alpha subunit C-termini. For each receptor, we probed chimeric G alpha subunit activation via a transforming growth factor-alpha (TGF alpha) shedding response in HEK293 cells lacking endogenous Gq/11- and G12/13- signaling.   We defined positive coupling if any member of the subfamily scored LogRAi ≥ -1 and negative coupling if all of the members scored LogRAi < -1 (Figure 3A-B). ROC analysis gives AUC = 0.78 (Figure S4A) when considering high-confidence known coupling data and suggested a threshold of LogRAi ≥ -1.0 for defining true couplings.   The score associated to this interaction has a LogRAi ≥ -1.0.

hsa-miR-381-5p (microRNA) represses the expression of GPR34 by post transcriptional regulation.
  Evidence (PMID 33086148; Homo sapiens, CaSki cell): In sum, the results reveal that GPR34 is targeted by miRNA-381 in cervical cancer to exercise its regulator control and relieving of post-transcriptional silencing of GPR34 might be acting as one of the crucial clues for the development of human cervical cancer.